Paper: PMC5147493
Pathway figure: Development of thieno- and benzopyrimidinone inhibitors of the Hedgehog signaling pathway reveals PDE4-dependent and PDE4-independent mechanisms of action
